MNXR119318: reaction in the MetaNetX namespace

Reaction: 2 3-sulfanylpropanoate (MNXM10054) + NAD(+) (MNXM8) = NADH (MNXM10) + 3,3'-disulfanediyldipropanoate (MNXM148640) + H(+) (MNXM1)
Mass and charge balanced.
EC numbers: 1.8.1

The same reaction in each source database:
- MetaCyc RXN-15365: 2 3-sulfanylpropanoate + NAD+ <= 3,3'-disulfanediyldipropanoate + NADH + H+
- ModelSEED rxn40984: NAD + 2 3-mercaptopropanoic acid = NADH + H+ + 3,3'-disulfanediyldipropannoate
